MNXR204875: reaction in the MetaNetX namespace

Reaction: 2 D-glucopyranose 1-phosphate (MNXM1364212) + H2O (WATER) = maltose + 2 phosphate (MNXM9)
Mass and charge balanced.
Compounds:
- D-glucopyranose 1-phosphate (MNXM1364212; chebi:57629), C6H11O9P, charge -2, SMILES O=P([O-])([O-])OC1O[C@H](CO)[C@@H](O)[C@H](O)[C@H]1O
- H2O (WATER; mnx:WATER), H2O, charge 0, SMILES [H]O[H]
- maltose (named as in the source reaction)
- phosphate (MNXM9; chebi:43474), HO4P, charge -2, SMILES [H]OP(=O)([O-])[O-]

The same reaction in each source database:
- VMH G1PGTi: 2 hydrogenphosphate + Maltose => Water + 2 D-Glucose 1-phosphate
